Reaction: adenosine 3',5'-bisphosphate (MNXM1103458) + A47934 (MNXM1371661) + H(+) (MNXM1) = 3'-phosphoadenylyl sulfate (MNXM1104555) + desulfo-A47934 (MNXM728818)
Mass and charge balanced.

The same reaction in each source database:
- MetaCyc: 3'-phosphoadenylyl-sulfate + desulfo-A47934 => adenosine 3',5'-bisphosphate + A47934 + H+

Names: desulfo-A47934 sulfotransferase
EC numbers: 2.8.2.36 (desulfo-A47934 sulfotransferase)
Source identifiers: MetaCyc RXN-14843
MetaNetX MNXR198084
